ModelSEED biochemistry: compounds

alpha-L-fucosyl-(1->2)-beta-D-galactosyl-(1->3)-N-acetyl-D-galactosamine (cpd41317): formula C20H35NO15, charge 0; SMILES CC(=O)N[C@H]1C(O)O[C@H](CO)[C@H](O)[C@@H]1O[C@@H]1O[C@H](CO)[C@H](O)[C@H](O)[C@H]1O[C@@H]1O[C@@H](C)[C@@H](O)[C@@H](O)[C@@H]1O; InChIKey MGSDFCKWGHNUSM-RFKFHQNZSA-N; synonyms 6-deoxy-alpha-L-galactopyranosyl-(1->2)-beta-D-galactopyranosyl-(1->3)-2-(acetylamino)-2-deoxy-D-galactopyranose; 6-deoxy-alpha-L-galactopyranosyl-(1->2)-beta-D-galactopyranosyl-(1->3)-2-acetamido-2-deoxy-D-galactopyranose; WURCS=2.0/3,3,2/[a2112h-1x_1-5_2*NCC/3=O][a2112h-1b_1-5][a1221m-1a_1-5]/1-2-3/a3-b1_b2-c1; alpha-L-Fuc-(1->2)-beta-D-Gal-(1->3)-D-GalNAc; alpha-L-Fucp-(1-2)-beta-D-Galp-(1-3)-D-GalpNAc; alpha-L-fucopyranosyl-(1->2)-beta-D-galactopyranosyl-(1->3)-2-acetamido-2-deoxy-D-galactopyranose; alphaFuc(1-2)betaGal(1-3)GalNAc; ChEBI 84728; reaction: beta-D-Galactopyranosyl-(1->3)-N-acetyl-D-galactosamine + GDP-beta-L-fucose <=> GDP + H+ + alpha-L-fucosyl-(1->2)-beta-D-galactosyl-(1->3)-N-acetyl-D-galactosamine (rxn55367)
beta-D-glucosyl-(1<->1')-N-(15Z-tetracosenoyl)-sphing-4-enine (cpd41318): formula C48H91NO8, charge 0; SMILES CCCCCCCC/C=C\CCCCCCCCCCCCCC(=O)N[C@@H](CO[C@@H]1O[C@H](CO)[C@@H](O)[C@H](O)[C@H]1O)[C@H](O)/C=C/CCCCCCCCCCCCC; InChIKey WBOZIXHPUPAOIA-JZZPSRGZSA-N; synonyms (15Z)-N-[(2S,3R,4E)-1-(beta-D-glucopyranosyloxy)-3-hydroxyoctadec-4-en-2-yl]tetracos-15-enamide; C24:1 GlcCer; GlcCer(d18:1/24:1(15Z)); Glucosylceramide (d18:1/24:1(15Z)); N-(15Z-tetracosenoyl)-1-beta-glucosyl-sphing-4-enine; ChEBI 84746; reaction: Cholesterol + beta-D-glucosyl-(1<->1')-N-(15Z-tetracosenoyl)-sphing-4-enine <=> Cholesteryl-beta-D-glucoside + N-(15Z-tetracosenoyl)-sphing-4-enine (rxn56896)
1-hexadecanoyl-2-(6Z,9Z,12Z-octadecatrienoyl)-sn-glycero-3-phosphocholine (cpd41321): formula C42H78NO8P, charge 0; SMILES CCCCC/C=C\C/C=C\C/C=C\CCCCC(=O)O[C@H](COC(=O)CCCCCCCCCCCCCCC)COP(=O)([O-])OCC[N+](C)(C)C; InChIKey CNNSEHUKQJCGTE-UPPWDXJYSA-N; synonyms (2R)-3-(hexadecanoyloxy)-2-[(6Z,9Z,12Z)-octadeca-6,9,12-trienoyloxy]propyl 2-(trimethylammonio)ethyl phosphate; 1-palmitoyl-2-(gamma-linolenoyl)-sn-glycero-3-phosphocholine; PC(16:0/18:3(6Z,9Z,12Z)); PC(16:0/18:3); ChEBI 84786; reaction: Cholesterol + 1-hexadecanoyl-2-(6Z,9Z,12Z-octadecatrienoyl)-sn-glycero-3-phosphocholine <=> 1-Palmitoylglycerophosphocholine + (6Z,9Z,12Z-octadecatrienoyl)-cholesterol (rxn53508)
(3E,7Z,10Z,13Z,16Z,19Z)-docosahexaenoyl-CoA (cpd41323): formula C43H62N7O17P3S, charge -4; SMILES CC/C=C\C/C=C\C/C=C\C/C=C\C/C=C\CC/C=C/CC(=O)SCCNC(=O)CCNC(=O)[C@H](O)C(C)(C)COP(=O)([O-])OP(=O)([O-])OC[C@H]1O[C@@H](n2cnc3c(N)ncnc32)[C@H](O)[C@@H]1OP(=O)([O-])[O-]; InChIKey SMXVAIMPVOMQLT-OBGVZRINSA-J; ChEBI 84791; reaction: NADPH + H+ + (2E,4Z,7Z,10Z,13Z,16Z,19Z)-docosaheptaenoyl-CoA => NADP + (3E,7Z,10Z,13Z,16Z,19Z)-docosahexaenoyl-CoA (rxn51992)
O-isobutanoyl-(R)-carnitine (cpd41324): formula C11H21NO4, charge 0; SMILES CC(C)C(=O)O[C@H](CC(=O)[O-])C[N+](C)(C)C; InChIKey LRCNOZRCYBNMEP-SECBINFHSA-N; synonyms (3R)-3-[(2-methylpropanoyl)oxy]-4-(trimethylazaniumyl)butanoate; (R)-isobutyrylcarnitine; Iso-butyryl-L(-)-carnitin; Isobutyryl-L-(-)-carnitine; Isobutyryl-L-carnitine; Isobutyryl-carnitine; ChEBI 84838; reaction: Carnitine + Isobutyryl-CoA <=> CoA + O-isobutanoyl-(R)-carnitine (rxn51998)
O-2-methylbutanoyl-(R)-carnitine (cpd41325): formula C12H23NO4, charge 0; SMILES CCC(C)C(=O)O[C@H](CC(=O)[O-])C[N+](C)(C)C; InChIKey IHCPDBBYTYJYIL-QVDQXJPCSA-N; synonyms (3R)-3-[(2-methylbutanoyl)oxy]-4-(trimethylazaniumyl)butanoate; 2-methylbutyryl-L-carnitine; ChEBI 84840; reaction: Carnitine + 2-Methylbutyryl-CoA <=> CoA + O-2-methylbutanoyl-(R)-carnitine (rxn51999)
O-3-oxobutanoyl-(R)-carnitine (cpd41326): formula C11H19NO5, charge 0; SMILES CC(=O)CC(=O)O[C@H](CC(=O)[O-])C[N+](C)(C)C; InChIKey NGHNCQYFTPFRAD-SECBINFHSA-N; synonyms (3R)-3-[(3-oxobutanoyl)oxy]-4-(trimethylazaniumyl)butanoate; O-acetoacetyl-(R)-carnitine; acetoacetyl-L-carnitine; acetoacetylcarnitine; ChEBI 84841; reaction: Carnitine + Acetoacetyl-CoA <=> CoA + O-3-oxobutanoyl-(R)-carnitine (rxn52000)
O-3-hydroxybutanoyl-(R)-carnitine (cpd41327): formula C11H21NO5, charge 0; SMILES CC(O)CC(=O)O[C@H](CC(=O)[O-])C[N+](C)(C)C; InChIKey UEFRDQSMQXDWTO-YGPZHTELSA-N; synonyms (3R)-3-[(3-hydroxybutanoyl)oxy]-4-(trimethylazaniumyl)butanoate; 3-hydroxybutyryl-L-carnitine; 3-hydroxybutyrylcarnitine; Hydroxybutyrylcarnitine; ChEBI 84842; reaction: Carnitine + 3-Hydroxybutanoyl-CoA <=> CoA + O-3-hydroxybutanoyl-(R)-carnitine (rxn52001)
O-2,6-dimethylheptanoyl-(R)-carnitine (cpd41328): formula C16H31NO4, charge 0; SMILES CC(C)CCCC(C)C(=O)O[C@H](CC(=O)[O-])C[N+](C)(C)C; InChIKey QBYXBONNCVATNQ-ARLHGKGLSA-N; synonyms (3R)-3-[(2,6-dimethylheptanoyl)oxy]-4-(trimethylazaniumyl)butanoate; 2,6-dimethylheptanoyl-L-carnitine; 2,6-dimethylheptanoylcarnitine; ChEBI 84843; reaction: Carnitine + 2,6-dimethylheptanoyl-CoA <=> CoA + O-2,6-dimethylheptanoyl-(R)-carnitine (rxn52002)
O-(2E)-butenoyl-(R)-carnitine (cpd41330): formula C11H19NO4, charge 0; SMILES C/C=C/C(=O)O[C@H](CC(=O)[O-])C[N+](C)(C)C; InChIKey HQDBMDGXEZLSNK-VUHVRTRXSA-N; synonyms (2E)-butenoyl-L-carnitine; (2E)-butenoylcarnitine; (3R)-3-{[(2E)-but-2-enoyl]oxy}-4-(trimethylazaniumyl)butanoate; crotonyl-L-carnitine; crotonylcarnitine; ChEBI 84898; reaction: Carnitine + Crotonyl-CoA <=> CoA + O-(2E)-butenoyl-(R)-carnitine (rxn52012)
dapdiamide E (cpd41331): formula C12H20N4O6, charge 0; SMILES CC(C)[C@H](NC(=O)[C@H](C[NH3+])NC(=O)[C@@H]1O[C@H]1C(N)=O)C(=O)[O-]; InChIKey BQMJFERCSPVSGR-RULNZFCNSA-N; synonyms (2S)-2-({3-azaniumyl-N-[(2R*,3R*)-3-carbamoyloxirane-2-carbonyl]-L-alanyl}amino)-3-methylbutanoate; 3-[[[(2R*,3R*)-3-carboxyoxiran-2-yl]carbonyl]amino]-L-alanyl-L-valine; ChEBI 84912; reaction: ATP + L-Valine + 3-[[[(2R,3R)-3-carboxyoxiran-2-yl]carbonyl]amino]-L-alanine <=> ADP + Phosphate + H+ + dapdiamide E (rxn52018)
3-[[[(2R,3R)-3-carboxyoxiran-2-yl]carbonyl]amino]-L-alanine (cpd41332): formula C7H11N3O5, charge 0; SMILES NC(=O)[C@@H]1O[C@H]1C(=O)N[C@@H](C[NH3+])C(=O)[O-]; InChIKey NEROFFUGAIRXGM-PZGQECOJSA-N; synonyms (2S)-3-azaniumyl-2-{[(2R*,3R*)-3-carbamoyloxirane-2-carbonyl]amino}propanoate; ChEBI 84913; reaction: ATP + L-Valine + 3-[[[(2R,3R)-3-carboxyoxiran-2-yl]carbonyl]amino]-L-alanine <=> ADP + Phosphate + H+ + dapdiamide E (rxn52018)
ethyl (9Z)-hexadecenoate (cpd41333): formula C18H34O2, charge 0; SMILES CCCCCC/C=C\CCCCCCCC(=O)OCC; InChIKey JELGPLUONQGOHF-KTKRTIGZSA-N; synonyms Ethyl (Z)-9-palmitoleate; Ethyl 9-hexadecenoate; Ethyl-cis-9-Hexadecenoate; cis-9-hexadecenoic acid ethyl ester; ethyl (9Z)-hexadec-9-enoate; palmitoleic acid ethyl ester; ChEBI 84934; reaction: H2O + ethyl (9Z)-hexadecenoate => H+ + Ethanol + Palmitoleic acid (rxn52898)
ethyl octadecanoate (cpd41334): formula C20H40O2, charge 0; SMILES CCCCCCCCCCCCCCCCCC(=O)OCC; InChIKey MVLVMROFTAUDAG-UHFFFAOYSA-N; synonyms Stearic acid ethyl ester; ethyl stearate; ChEBI 84936; reaction: H2O + ethyl octadecanoate => H+ + Ethanol + ocdca (rxn52935)
13-hydroxy-alpha-tocopherol (cpd41336): formula C29H50O3, charge 0; SMILES Cc1c(C)c2c(c(C)c1O)CC[C@@](C)(CCC[C@H](C)CCC[C@H](C)CCCC(C)CO)O2; InChIKey URYLCCKXLNXSRS-XIRVVSDESA-N; synonyms (2R)-2-[(4R,8S)-13-hydroxy-4,8,12-trimethyltridecyl]-2,5,7,8-tetramethyl-3,4-dihydro-2H-1-benzopyran-6-ol; 13'-Hydroxy-alpha-tocopherol; 13-OH-alpha-tocopherol; 2-(13-Hydroxy-4,8,12-trimethyltridecyl)-6-hydroxy-2,5,7,8-tetramethylchroman; ChEBI 84962; reaction: O2 + Vitamin E + reduced [NADPH--hemoprotein reductase] <=> H2O + H+ + 13-hydroxy-alpha-tocopherol + oxidized [NADPH--hemoprotein reductase] (rxn52025)
13-hydroxy-gamma-tocopherol (cpd41337): formula C28H48O3, charge 0; SMILES Cc1c(O)cc2c(c1C)O[C@](C)(CCC[C@H](C)CCC[C@H](C)CCCC(C)CO)CC2; InChIKey QNBPVJMQPAQXML-WQSDRKHBSA-N; synonyms (2R)-2-[(4R,8S)-13-hydroxy-4,8,12-trimethyltridecyl]-2,7,8-trimethyl-3,4-dihydro-2H-1-benzopyran-6-ol; 13-OH-gamma-tocopherol; 3'-Hydroxy-gamma-tocopherol; ChEBI 84963; reaction: NADPH + O2 + H+ + gamma-Tocopherol => H2O + NADP + 13-hydroxy-gamma-tocopherol (rxn52026)
(9Z)-octadecenoyl-sn-glycero-3-phosphate (cpd41340): formula C3H5O6PR2, charge -2; SMILES *OC[C@H](COP(=O)([O-])[O-])O*; ChEBI 84973; reaction: H2O + (9Z)-octadecenoyl-sn-glycero-3-phosphate <=> Phosphate + (9Z-octadecenoyl)-glycerol (rxn53035)
2'-phospho-nucleotide 5'-phosphate residue (cpd41341): formula C5H6O9P2R3, charge -3; SMILES *O[C@H]1[C@@H](OP(=O)([O-])[O-])[C@H](*)O[C@@H]1COP(*)(=O)[O-]; ChEBI 85027
methyl-Co(III) (cpd41342): formula CH3Co, charge 2; SMILES [CH3][Co+2]; InChIKey YMTZLGGIBUNCMX-UHFFFAOYSA-N; synonyms methylcobalt(2+); ChEBI 85035
(3E,5Z,8Z,11Z,14Z)-eicosapentaenoyl-CoA (cpd41344): formula C41H60N7O17P3S, charge -4; SMILES CCCCC/C=C\C/C=C\C/C=C\C/C=C\C=C\CC(=O)SCCNC(=O)CCNC(=O)[C@H](O)C(C)(C)COP(=O)([O-])OP(=O)([O-])OC[C@H]1O[C@@H](n2cnc3c(N)ncnc32)[C@H](O)[C@@H]1OP(=O)([O-])[O-]; InChIKey PHIGJHMEMQBUMA-MHBLKGGESA-J; synonyms (3E,5Z,8Z,11Z,14Z)-eicosapentaenoyl-CoA(4-); (3E,5Z,8Z,11Z,14Z)-eicosapentaenoyl-coenzyme A(4-); (3E,5Z,8Z,11Z,14Z)-icosapentaenoyl-coenzyme A(4-); (3trans,5cis,8cis,11cis,14cis)-eicosapentaenoyl-CoA(4-); ChEBI 85090; reaction: (3E,5Z,8Z,11Z,14Z)-eicosapentaenoyl-CoA <=> (2E,4E,8Z,11Z,14Z)-eicosapentaenoyl-CoA (rxn52044)
(2E,4E,8Z,11Z,14Z)-eicosapentaenoyl-CoA (cpd41345): formula C41H60N7O17P3S, charge -4; SMILES CCCCC/C=C\C/C=C\C/C=C\CC/C=C/C=C/C(=O)SCCNC(=O)CCNC(=O)[C@H](O)C(C)(C)COP(=O)([O-])OP(=O)([O-])OC[C@H]1O[C@@H](n2cnc3c(N)ncnc32)[C@H](O)[C@@H]1OP(=O)([O-])[O-]; InChIKey VEOYVBZJFWTPAJ-AKGIYQAYSA-J; synonyms (2,4trans,8,11,14cis)-eicosapentaenoyl-CoA(4-); ChEBI 85091; reaction: (3E,5Z,8Z,11Z,14Z)-eicosapentaenoyl-CoA <=> (2E,4E,8Z,11Z,14Z)-eicosapentaenoyl-CoA (rxn52044)
7,8-dihydroxanthopterin (cpd41348): formula C6H7N5O2, charge 0; SMILES Nc1nc2c(c(=O)[nH]1)NC(=O)CN2; InChIKey JLRDKNBQJOODBP-UHFFFAOYSA-N; synonyms 2-amino-1,4a,5,7-tetrahydropteridine-4,6-dione; ChEBI 85130; reaction: O2 + Dihydroneopterin => Formate + H+ + Glycolaldehyde + 7,8-dihydroxanthopterin (rxn52062)
12-(phosphooxy)octadecanoate (cpd41349): formula C18H34O6P, charge -3; SMILES CCCCCCC(CCCCCCCCCCC(=O)[O-])OP(=O)([O-])[O-]; InChIKey QZULXZYUVCCXJM-UHFFFAOYSA-K; synonyms 12-(phosphonatooxy)octadecanoate; ChEBI 85134; reaction: H2O + 12-(phosphooxy)octadecanoate => Phosphate + 12-hydroxyoctadecanoate (rxn52052)
12-phosphooxy-(9E)-octadecenoate (cpd41350): formula C18H32O6P, charge -3; SMILES CCCCCCC(C/C=C/CCCCCCCC(=O)[O-])OP(=O)([O-])[O-]; InChIKey UJCSYVRPPFDKQR-FMIVXFBMSA-K; synonyms (9E)-12-(phosphonatooxy)octadec-9-enoate; ChEBI 85137; reaction: H2O + 12-phosphooxy-(9E)-octadecenoate => Phosphate + 12-hydroxy-(9E)-octadecenoate (rxn52051)
12-phosphooxy-(9Z)-octadecenoate (cpd41351): formula C18H32O6P, charge -3; SMILES CCCCCCC(C/C=C\CCCCCCCC(=O)[O-])OP(=O)([O-])[O-]; InChIKey UJCSYVRPPFDKQR-XFXZXTDPSA-K; synonyms (9Z)-12-(phosphonatooxy)octadec-9-enoate; ChEBI 85141; reaction: H2O + 12-phosphooxy-(9Z)-octadecenoate => Phosphate + 12-hydroxy-(9Z)-octadecenoate (rxn52050)
12-hydroxy-(9Z)-octadecenoate (cpd41352): formula C18H33O3, charge -1; SMILES CCCCCCC(O)C/C=C\CCCCCCCC(=O)[O-]; InChIKey WBHHMMIMDMUBKC-XFXZXTDPSA-M; synonyms (9Z)-12-hydroxyoctadec-9-enoate; 12-hydroxyoleate; ChEBI 85150; reaction: H2O + 12-phosphooxy-(9Z)-octadecenoate => Phosphate + 12-hydroxy-(9Z)-octadecenoate (rxn52050)
12-hydroxy-(9E)-octadecenoate (cpd41353): formula C18H33O3, charge -1; SMILES CCCCCCC(O)C/C=C/CCCCCCCC(=O)[O-]; InChIKey WBHHMMIMDMUBKC-FMIVXFBMSA-M; synonyms (9E)-12-hydroxyoctadec-9-enoate; 12-hydroxyelaidate; ChEBI 85152; reaction: H2O + 12-phosphooxy-(9E)-octadecenoate => Phosphate + 12-hydroxy-(9E)-octadecenoate (rxn52051)
a sphingosylphosphocholine (cpd41356): formula C8H21N2O5PR, charge 1; SMILES *[C@@H](O)[C@@H]([NH3+])COP(=O)([O-])OCC[N+](C)(C)C; synonyms sphingosylphosphocholine(1+); ChEBI 85171; reaction: H2O + a sphingosylphosphocholine <=> H+ + Phosphocholine + Sphingoids (rxn52056)